Zfp64: innate immunity interactions
Curated in InnateDB. Organism: Mus musculus.

- Zfp64 physically associates with Rela (p65) (physical association). coimmunoprecipitation, macrophage, peritoneal macrophage, PMID 23857586
- Zfp64 physically associates with the Ifnb1 gene (physical association; Ifnb1 DNA). chromatin immunoprecipitation assay, macrophage, peritoneal macrophage, PMID 23857586
- Zfp64 physically associates with the Il6 gene (physical association; Il6 DNA). chromatin immunoprecipitation assay, macrophage, peritoneal macrophage, PMID 23857586
- Zfp64 physically associates with the Tnf gene (physical association; Tnf DNA). chromatin immunoprecipitation assay, macrophage, peritoneal macrophage, PMID 23857586